Genetic Perturbation of the Starch Biosynthesis in Maize Endosperm Reveals Sugar-Responsive Gene Networks
Genetic Perturbation of the Starch Biosynthesis in Maize Endosperm Reveals Sugar-Responsive Gene Networks. Christina Finegan, et al. Front Plant Sci. 2021;12:800326. PMC8861272, F3

Expression changes of genes in the starch biosynthetic pathway in maize endosperm. Enzymes with gene expression changes in sh2 endosperm are indicated with colored backgrounds. Blue boxes indicate increased expression in sh2 endosperm, while red boxes indicate decreased expression in sh2 endosperm. Suc, sucrose; Fru, fructose, Glc, glucose; Tre, trehalose; Glc-1-P, glucose 1-phosphate; Glc-6-P, glucose 6-phosphate, Fru-6-P, fructose 6-phosphate; Fru-1,6-BP, fructose 1,6-bisphosphate; Tre-6-P, trehalose 6-phosphate; Gly-3-P, glycerol 3-phosphate; DHAP, dihydroxyacetone phosphate; PPi, pyrophosphate; ADP-Glc, ADP glucose; UDP-Glc, UDP glucose; SUS, sucrose synthase; UGPase, UDP-glucose pyrophosphorylase; AGPase, ADP-glucose pyrophosphorylase; HXK, hexokinase; FK, fructokinase; PFK, phosphofructokinase; FBP, fructose 1,6 bisphosphatase; TPI, triose phosphate isomerase; PGM, phosphoglucomutase; PGI, phosphoglucoisomerase; PHO, starch phosphorylase; SS, starch synthase; SBE, starch branching enzyme; DBE, debranching enzyme; TPS, trehalose-6-phosphate synthase; TPP, trehalose-6-phosphate phosphatase.
